Biotransformation rule bt0012: monosubstituted Benzenoid -> Add m-OH (EAWAG-BBD)

substituted Pyridine -> Add m-OH
Aerobic Likelihood: Neutral
EAWAG-BBD Reaction(s):
- 2,4-Dihydroxylamino-6-nitrotoluene (Cc1c(NO)cc(NO)cc1[N+]([O-])=O) + H+ + e- => 2-Amino-5-hydroxyl-4-hydroxylamino-6-nitrotoluene (Cc1c(N)cc(NO)c(O)c1[N+]([O-])=O); catalysed by no enzyme named; rule bt0035: aromatic Hydroxylamine to aromatic Amine; reference: Hughes, J. B., Wang, C., Yesland, K., Richardson, A., Bhadra, R., Bennett, G., & Rudolph, F. (1998). Environmental Science and Technology, 32, 494-500.
- 2-Hydroxyisonicotinate (Oc1cc(ccn1)C([O-])=O) + acceptor + H2O => Citrazinate (Oc1cc(cc(O)n1)C([O-])=O) + reduced acceptor; catalysed by 2-hydroxyisonicotinate dehydrogenase (EC 1.17.-.-); reference: Schrader T, Hillebrand C, Andreesen JR. FEMS Microbiol Lett (1998) 164(2): 311-6.
- Isonicotinate ([O-]C(=O)c1ccncc1) + acceptor + H2O => 2-Hydroxyisonicotinate (Oc1cc(ccn1)C([O-])=O) + reduced acceptor; catalysed by isonicotinate dehydrogenase (EC 1.17.-.-); reference: Kretzer A, Frunzke K, Andreesen JR. J Gen Microbiol (1993) 139(11): 2763-72.
- Toluene (Cc1ccccc1) + O2 + 2H+ + 2e- => 3-Hydroxytoluene (Cc1cccc(O)c1) + H2O; catalysed by toluene 3-monooxygenase (EC 1.14.-.-); reference: Olsen RH, Kukor JJ, Kaphammer B. J Bacteriol (1994) 176(12): 3749-56.
Similarities:
bt0011: monosubstituted Benzenoid --> Add o-OH
bt0375: 1-unsubstituted Furan derivative --> 1-Hydroxyfuran derivative
Enzymes whose known reactions match this rule in silico (enviLink): toluene 3-monooxygenase (EC 1.14.-.-);  (EC 1.14.13.-); benzoyl-CoA 3-monooxygenase (EC 1.14.13.58); 2-hydroxyisonicotinate dehydrogenase (EC 1.17.-.-).